Pathway figure: Tidy up - The unfolded protein response in sepsis
Paper: Tidy up - The unfolded protein response in sepsis. Wolfgang Vivas, et al. Front Immunol. 2022;13:980680. PMC9632622, F2

Caption: Regulation of the eukaryotic elongation factor 4F pathway. Gene expression is regulated during transcription and mRNA translation. The translation of the mRNA is mainly controlled in the initiation phase by the eukaryotic initiation factor 4F complex. This complex is composed of three subunits: i.) eIF4G, serving as the backbone and stabilizing other regulatory factors; ii.) eIF4A, a helicase involved in mRNA unwinding to facilitate recognition and translation by ribosomes; and iii.) eIF4E, recognizing and binding the 5´cap-mRNA. Consequently, the activity of this complex is modulated via phosphorylation by two major signaling cascades: the PI3K/mTOR and the MAPK/ERK pathways. On the one hand, the PI3K/mTOR signaling pathway regulates eIF4F via phosphorylation of eIF4E-binding proteins (4E-BPs). Initially, 4E-BPs binds to eIF4E suppressing translation initiation by disrupting the eIF4F complex. However, phosphorylation of 4E-BPs by the PI3K/mTOR promotes the release of 4E-BPs and allows translation initiation. On the other hand, activation of MAPK/ERK signaling leads to the phosphorylation of MNK1/2, a kinase that phosphorylates eIF4E. This results in translation initiation. The activation of signaling cascades is mediated by receptors activated by diverse extracellular stimuli, including cytokines, hormones, and growth factors.
